Regulon: hcaR regulon
Species: Escherichia coli str. K-12 substr. MG1655
Database: Abasy Atlas
Regulator gene: b2537, DNA-binding transcriptional dual regulator HcaR

Activated targets (5):
- hcaD (b2542), 3-phenylpropionate dioxygenase, predicted ferredoxin reductase subunit: strong evidence
- hcaE (b2538), 3-phenylpropionate dioxygenase, α subunit: strong evidence
- hcaF (b2539), 3-phenylpropionate dioxygenase, β subunit: strong evidence
- hcaB (b2541), 2,3-dihydroxy-2,3-dihydrophenylpropionate dehydrogenase: strong evidence
- hcaC (b2540), 3-phenylpropionate dioxygenase, predicted ferredoxin subunit: strong evidence

Repressed targets (1):
- hcaR (b2537), HcaR transcriptional dual regulator: strong evidence
